EC 1.1.1.37: (S)-malate dehydrogenase (NAD+, oxaloacetate-forming) (BRENDA) (part 1 of 11)
Reaction: (S)-malate + NAD+ = oxaloacetate + NADH + H+
Class: Oxidoreductases > Acting on the CH-OH group of donors > With NAD+ or NADP+ as acceptor
Synonyms: (R)-2-hydroxyacid dehydrogenase, (S)-malate dehydrogenase, 2-oxo acid reductase, A8B73_11505, aromatic alpha-keto acid, aromatic alpha-keto acid reductase, CaMDH, cMDH, cMDH -S, cMDH-L, cyMDH, cyMDH1, cyMDH2, cyMDH3, cytMDH, cytMDH1, cytosolic malate dehydrogenase, cytosolic malate dehydrogenase 1, cytosolic MDH, cytosolic NAD-dependent malate dehydrogenase, EC 1.1.1.96, flo16, floury endosperm16, halophilic malate dehydrogenase, HmMalDH, KAR, L-malate dehydrogenase, L-malate dehydrogenases, L-malate-NAD oxidoreductase, L-malate-NAD+ oxidoreductase, L-malate-NAD-oxidoreductase, L-malate: NAD oxidoreductase, L-malate: NAD+ oxidoreductase, L-malate:NAD oxidoreductase, L-malate:NAD-oxidoreductase, L-MDH, LDH-like malate dehydrogenase, ldh0076, LEUM_0076, m-MDH, malate (NAD) dehydrogenase, malate dehydrogenase, malate dehydrogenase (NAD), malate dehydrogenase 1, malate dehydrogenase 2, malate: NAD oxidoreductase, MalDH, malic acid dehydrogenase, malic dehydrogenase, mbNAD-MDH, MDH, MDH A, MDH B1, MDH B2, Mdh1, MDH2, Mdh2a, Mdh2b, Mdh3, mitochondrial malate dehydrogenase, mitochondrial MDH, mMDH, mNAD-MDH, More, NAD+ malate dehydrogenase, NAD+-dependent malate dehydrogenase, NAD+-dependent MDH, NAD+-MDH enzymes, NAD-dependent cytosolic malate dehydrogenase, NAD-dependent malate dehydrogenase, NAD-dependent MalDH, NAD-dependent malic dehydrogenase, NAD-dependent MDH, NAD-L-malate dehydrogenase, NAD-linked malate dehydrogenase, NAD-malate dehydrogenase, NAD-malic dehydrogenase, NAD-MDH, NAD-specific malate dehydrogenase, NADP+-dependent malate dehydrogenase, Pcal_1699, pdNAD-MDH, peroxisomal malate dehydrogenase, peroxisomal NAD+-malate dehydrogenase 1, peroxisomal NAD+-malate dehydrogenase 2, plastid-localized NAD-dependent MDH, plastidial NAD+-dependent malate dehydrogenase, plastidial NAD-dependent malate dehydrogenase, plastidial NAD-dependent malate dehydrogenase 1, plNAD-MDH, PMDH, PMDH1, PMDH2, regulatory subunit of nucleic acid-conducting channel, s-MDH, SrMalDH, TaMDH, VEG69, Vegetative protein 69, YlMdh2p, [LDH-like] MDH
KEGG pathways: Biosynthesis of secondary metabolites; Carbon fixation in photosynthetic organisms; Cysteine and methionine metabolism; Glycolysis / Gluconeogenesis; Glyoxylate and dicarboxylate metabolism; Methane metabolism; Microbial metabolism in diverse environments; Phenylalanine metabolism; Propanoate metabolism; Pyruvate metabolism; Tropane, piperidine and pyridine alkaloid biosynthesis; Tyrosine metabolism; Ubiquinone and other terpenoid-quinone biosynthesis
MetaCyc pathways: (R)-cysteate degradation; (S)-lactate fermentation to propanoate, acetate and hydrogen; 4-hydroxybenzoate biosynthesis I (eukaryotes); Bifidobacterium shunt; C4 photosynthetic carbon assimilation cycle, NAD-ME type; C4 photosynthetic carbon assimilation cycle, NADP-ME type; C4 photosynthetic carbon assimilation cycle, PEPCK type; L-phenylalanine degradation IV (mammalian, via side chain); L-phenylalanine degradation VI (reductive Stickland reaction); L-tyrosine degradation V (reductive Stickland reaction); TCA cycle I (prokaryotic); TCA cycle II (plants and fungi); TCA cycle III (animals); TCA cycle IV (2-oxoglutarate decarboxylase); TCA cycle V (2-oxoglutarate synthase); TCA cycle VIII (Chlamydia); anaerobic energy metabolism (invertebrates, cytosol); coenzyme M biosynthesis I; formaldehyde assimilation I (serine pathway); gluconeogenesis I; gluconeogenesis III; glyoxylate cycle; heterolactic fermentation; incomplete reductive TCA cycle; malate/L-aspartate shuttle pathway; methylaspartate cycle; mixed acid fermentation; pyruvate fermentation to (S)-lactate; pyruvate fermentation to propanoate I; reductive TCA cycle I; reductive TCA cycle II; rosmarinic acid biosynthesis I; superpathway of glucose and xylose degradation; superpathway of glyoxylate cycle and fatty acid degradation; tropane alkaloids biosynthesis
BRENDA pathways: C4 and CAM-carbon fixation; L-lactaldehyde degradation; alanine metabolism; citric acid cycle; coenzyme M biosynthesis; lactate fermentation; methylaspartate cycle; photosynthesis

McReynolds, M.S.; Barrie Kitto, G. Purification and properties of Drosophila malate dehydrogenase (1970), Biochim. Biophys. Acta, 198, 165-175.
Organisms: Bos taurus, Drosophila melanogaster, Drosophila melanogaster Oregon K, Drosophila virilis, Drosophila virilis Texmelucan, Equus sp., Gallus sp., Locusta migratoria, Sus scrofa, Thunnus albacares
Protein: ox [Bos taurus]; Oregon K [Drosophila melanogaster, Drosophila melanogaster Oregon K]; Texmelucan [Drosophila virilis, Drosophila virilis Texmelucan]; horse [Equus sp.]; chicken [Gallus sp.]; pig [Sus scrofa]; tuna [Thunnus albacares]
Natural substrates and products: malate + NAD+ <=> oxaloacetate + NADH + H+ [Drosophila melanogaster, Sus scrofa, Bos taurus, Locusta migratoria, Gallus sp., Drosophila virilis, Equus sp., Thunnus albacares, Drosophila melanogaster Oregon K, Drosophila virilis Texmelucan]
Substrates and products: (S)-malate + NAD+ <=> oxaloacetate + NADH + H+ [Drosophila melanogaster, Sus scrofa, Bos taurus, Locusta migratoria, Gallus sp., Drosophila virilis, Equus sp., Thunnus albacares, Drosophila melanogaster Oregon K, Drosophila virilis Texmelucan]; oxaloacetate + NADH <=> L-malate + NAD+ [Drosophila melanogaster, Sus scrofa, Bos taurus, Locusta migratoria, Gallus sp., Drosophila virilis, Equus sp., Thunnus albacares, Drosophila melanogaster Oregon K, Drosophila virilis Texmelucan]
Inhibitors (-): oxaloacetate [Drosophila virilis, Sus scrofa]
KM: 0.04 mM for oxaloacetate (cytoplasmic enzyme) [Drosophila virilis]; 0.047 mM for oxaloacetate (mitochondrial enzyme) [Drosophila virilis]; 8 mM for L-malate (cytoplasmic isoenzyme) [Drosophila virilis]; 20 mM for L-malate (mitochondrial isoenzyme) [Drosophila virilis]
Specific activity: 1670 µmol/min/mg [Drosophila virilis]
Localisation: cytoplasm [Sus scrofa, Bos taurus, Gallus sp., Drosophila virilis, Equus sp., Thunnus albacares]; mitochondrion [Drosophila melanogaster, Sus scrofa, Bos taurus, Gallus sp., Drosophila virilis, Equus sp., Thunnus albacares]
Source tissue: heart [Sus scrofa, Bos taurus, Gallus sp., Equus sp., Thunnus albacares]; kidney [Bos taurus]
Molecular weight: 67000 Da [Sus scrofa, Gallus sp., Thunnus albacares]; 68000 Da [Sus scrofa]; 68000 Da (both isoenzymes, gel filtration) [Drosophila melanogaster, Drosophila virilis]
pH optimum: 8.5 (oxaloacetate reduction) [Drosophila melanogaster, Drosophila virilis]; 9 (malate oxidation, cytoplasmic isoenzymes) [Drosophila melanogaster, Drosophila virilis]; 9.5 (mitochondrial isoenzyme) [Drosophila melanogaster, Drosophila virilis]

Teague, W.M.; Henney, H.R. Purification and properties of cytoplasmic and mitochondria malate dehydrogenase of Physarum polycephalum (1973), J. Bacteriol., 116, 673-684.
Organisms: Ascaris suum, Auxenochlorella pyrenoidosa, Bos taurus, Drosophila virilis, Neurospora crassa, Phycomyces blakesleeanus, Physarum polycephalum, Citrus sp., Fundulus heteroclitus, Gallus sp., Opuntia ficus-indica, Saccharomyces cerevisiae, Salmo sp., Spinacia oleracea, Strongylocentrotus purpuratus, Thunnus albacares, Tritia obsoleta, Zea mays
Protein: lemon fruit [Citrus sp.]; teleost [Fundulus heteroclitus]; chicken [Gallus sp.]; cactus [Opuntia ficus-indica]; yeast [Saccharomyces cerevisiae]; salmonid fish [Salmo sp.]; spinach [Spinacia oleracea]; sea urchin [Strongylocentrotus purpuratus]; tuna [Thunnus albacares]; marine snail [Tritia obsoleta]; maize [Zea mays]
Natural substrates and products: malate + NAD+ <=> oxaloacetate + NADH + H+ [Saccharomyces cerevisiae, Bos taurus, Neurospora crassa, Phycomyces blakesleeanus, Spinacia oleracea, Zea mays, Ascaris suum, Auxenochlorella pyrenoidosa, Physarum polycephalum, Citrus sp., Strongylocentrotus purpuratus, Fundulus heteroclitus, Gallus sp., Drosophila virilis, Thunnus albacares, Opuntia ficus-indica, Salmo sp., Tritia obsoleta]
Substrates and products: (S)-malate + NAD+ <=> oxaloacetate + NADH + H+ [Saccharomyces cerevisiae, Bos taurus, Neurospora crassa, Phycomyces blakesleeanus, Spinacia oleracea, Zea mays, Ascaris suum, Auxenochlorella pyrenoidosa, Physarum polycephalum, Citrus sp., Strongylocentrotus purpuratus, Fundulus heteroclitus, Gallus sp., Drosophila virilis, Thunnus albacares, Opuntia ficus-indica, Salmo sp., Tritia obsoleta]; oxaloacetate + NADH <=> L-malate + NAD+ [Saccharomyces cerevisiae, Bos taurus, Neurospora crassa, Phycomyces blakesleeanus, Spinacia oleracea, Zea mays, Ascaris suum, Auxenochlorella pyrenoidosa, Physarum polycephalum, Citrus sp., Strongylocentrotus purpuratus, Fundulus heteroclitus, Gallus sp., Drosophila virilis, Thunnus albacares, Opuntia ficus-indica, Salmo sp., Tritia obsoleta]
Inhibitors (-): L-malate [Gallus sp., Physarum polycephalum]; oxaloacetate [Drosophila virilis, Phycomyces blakesleeanus, Physarum polycephalum]
KM: 0.048 mM for NADH (s-MDH) [Physarum polycephalum]; 0.06 mM for oxaloacetate (s-MDH) [Physarum polycephalum]; 0.074 mM for oxaloacetate (m-MDH) [Physarum polycephalum]; 0.19 mM for NAD+ (m-MDH) [Physarum polycephalum]; 0.2 mM for NADH (m-MDH) [Physarum polycephalum]; 0.75 mM for NAD+ (s-MDH) [Physarum polycephalum]
Specific activity: 774 µmol/min/mg [Physarum polycephalum]
Localisation: cytoplasm [Saccharomyces cerevisiae, Bos taurus, Neurospora crassa, Phycomyces blakesleeanus, Spinacia oleracea, Ascaris suum, Physarum polycephalum, Fundulus heteroclitus, Gallus sp., Drosophila virilis, Thunnus albacares]; cytosol [Saccharomyces cerevisiae, Bos taurus, Physarum polycephalum, Gallus sp.]; mitochondrion [Saccharomyces cerevisiae, Bos taurus, Neurospora crassa, Spinacia oleracea, Ascaris suum, Physarum polycephalum, Fundulus heteroclitus, Gallus sp., Drosophila virilis, Thunnus albacares]
Source tissue: endosperm [Zea mays]; kidney [Bos taurus]; leaf [Spinacia oleracea]
pH optimum: 7.6 (oxaloacetate reduction, s-MDH) [Bos taurus, Gallus sp.]; 7.6 (oxaloacetate reduction, both isoenzymes) [Physarum polycephalum]; 7.8 (oxaloacetate reduction, m-MDH) [Bos taurus, Gallus sp.]; 10 [Thunnus albacares]; 10 (malate oxidation) [Physarum polycephalum]
Thermal stability: 51 °C (m-MDH, activity reduced to 50%) [Physarum polycephalum]; 55 °C (s-MDH, activity reduced to 50%) [Physarum polycephalum]
Storage: 0°C, purified enzymes are stable for up to 2 months in 0.05 M potassium phosphate buffer, pH 7.5 containing 0.001 M 2-mercaptoethanol [Physarum polycephalum]
Purification: 2 isoenzymes, S-MDH and M-MDH [Physarum polycephalum]
Names used: s-MDH [Physarum polycephalum]

Ziegler, I. Malate dehydrogenase of spinach: Substrate kinetics of different forms (1974), Phytochemistry, 13, 2403-2410.
Organisms: Lemna minor, Neurospora crassa, Spinacia oleracea
Protein: spinach [Spinacia oleracea]
Natural substrates and products: malate + NAD+ <=> oxaloacetate + NADH + H+ [Neurospora crassa, Spinacia oleracea, Lemna minor]
Substrates and products: (S)-malate + NAD+ <=> oxaloacetate + NADH + H+ [Neurospora crassa, Spinacia oleracea, Lemna minor]; oxaloacetate + NADH <=> L-malate + NAD+ [Neurospora crassa, Spinacia oleracea, Lemna minor]
Localisation: mitochondrion [Neurospora crassa, Spinacia oleracea, Lemna minor]; peroxisome [Spinacia oleracea, Lemna minor]
Source tissue: leaf [Spinacia oleracea, Lemna minor]
Molecular weight: 32000 Da [Spinacia oleracea]; 35000 Da (K+ and/or dithioerythritol treated) [Spinacia oleracea]; 39000 Da [Spinacia oleracea]; 64000 Da (repeatedly frozen and thawed, most stable unit, gel filtration) [Spinacia oleracea]; 70000 Da (various isoenzymes) [Lemna minor]; 127000 Da (gel filtration) [Spinacia oleracea]; 140000 Da (various isoenzymes) [Lemna minor]; 180000 Da (K+ and/or dithioerythritol treated) [Spinacia oleracea]
Stability: both Mg2+ and NADH stabilizes the 127000 Da MW form [Spinacia oleracea]

Banaszak, L.J.; Bradshaw, R.A. Malate dehydrogenases (1975), The Enzymes, 3rd Ed. (Boyer, P. D. , ed. ), 11, 369-396.
Organisms: Bacillus subtilis, Drosophila virilis, Equus sp., Escherichia coli, Geobacillus stearothermophilus, Neurospora crassa, Phycomyces blakesleeanus, Bos taurus, Gallus sp., Ovis aries, Rattus norvegicus, Salmo sp., Sus scrofa, Thunnus albacares
Protein: ox [Bos taurus]; chicken [Gallus sp.]; lamb [Ovis aries]; rat [Rattus norvegicus]; salmon [Salmo sp.]; pig [Sus scrofa]; tuna [Thunnus albacares]
Natural substrates and products: malate + NAD+ <=> oxaloacetate + NADH + H+ [Bacillus subtilis, Escherichia coli, Rattus norvegicus, Sus scrofa, Bos taurus, Geobacillus stearothermophilus, Neurospora crassa, Ovis aries, Phycomyces blakesleeanus, Gallus sp., Drosophila virilis, Equus sp., Thunnus albacares, Salmo sp.]
Substrates and products: (S)-malate + NAD+ <=> oxaloacetate + NADH + H+ [Bacillus subtilis, Escherichia coli, Rattus norvegicus, Sus scrofa, Bos taurus, Geobacillus stearothermophilus, Neurospora crassa, Ovis aries, Phycomyces blakesleeanus, Gallus sp., Drosophila virilis, Equus sp., Thunnus albacares, Salmo sp.]; alpha-keto-malonate + NADH -> ? + NAD+ (reduced by m-MDH with half of the turnover number observed with oxaloacetate) [Sus scrofa]; oxaloacetate + NADH <=> L-malate + NAD+ [Bacillus subtilis, Escherichia coli, Rattus norvegicus, Sus scrofa, Bos taurus, Geobacillus stearothermophilus, Neurospora crassa, Ovis aries, Phycomyces blakesleeanus, Gallus sp., Drosophila virilis, Equus sp., Thunnus albacares, Salmo sp.]
Activators (+): L-malate [Sus scrofa]
Inhibitors (-): 2-Hydroxy-5-nitrobenzyl bromide [Sus scrofa]; D-fructose 1,6-diphosphate (heart s-MDH, inhibits the binding of NADH) [Bos taurus]; Hydroxymalonate [Sus scrofa]; sulfite [Bos taurus, Gallus sp., Sus scrofa]
Localisation: cytoplasm [Sus scrofa, Bos taurus, Neurospora crassa, Phycomyces blakesleeanus, Gallus sp., Drosophila virilis, Equus sp., Thunnus albacares]; mitochondrion [Rattus norvegicus, Bos taurus, Neurospora crassa, Gallus sp., Drosophila virilis, Equus sp., Thunnus albacares]; mitochondrion (inner or outer membrane, m-MDH located in the inner membrane matrix) [Sus scrofa]
Source tissue: heart [Sus scrofa, Bos taurus, Gallus sp., Equus sp., Thunnus albacares, Salmo sp.]; liver [Rattus norvegicus, Gallus sp.]
Subunits: dimer (2 * 33000-35000) [Sus scrofa, Bos taurus]; tetramer (4 * 33500, SDS-PAGE) [Bacillus subtilis]; tetramer (4 * 33500) [Escherichia coli]
Molecular weight: 33500 Da (4 * 33500, SDS-PAGE) [Bacillus subtilis]; 33500 Da (4 * 33500) [Escherichia coli]; 67000 Da (gel filtration) [Sus scrofa, Neurospora crassa, Ovis aries, Gallus sp., Thunnus albacares]; 68000 Da [Drosophila virilis, Salmo sp.]; 68000 Da (mitochondrial isoform) [Sus scrofa]; 72000 Da (cytoplasmic isoform) [Sus scrofa]; 117000 Da [Escherichia coli]
Crystal structure: cytoplasmic enzyme [Sus scrofa]; s-MDH [Bos taurus, Ovis aries, Equus sp.]
Names used: m-MDH [Sus scrofa]

You, K.S.; Kaplan, N.O. Purification and properties of malate dehydrogenase from Pseudomonas testosteroni (1975), J. Bacteriol., 123, 704-716.
Organisms: Bacillus subtilis, Delftia acidovorans, Equus sp., Escherichia coli, Geobacillus stearothermophilus, Bos taurus, Comamonas testosteroni, Solanum tuberosum, Sus scrofa, Triticum aestivum
Protein: ox [Bos taurus]; Stanier strain 78, ATCC 11996 [Comamonas testosteroni]; potato [Solanum tuberosum]; pig [Sus scrofa]; wheat [Triticum aestivum]
Natural substrates and products: malate + NAD+ <=> oxaloacetate + NADH + H+ [Bacillus subtilis, Escherichia coli, Sus scrofa, Bos taurus, Triticum aestivum, Geobacillus stearothermophilus, Solanum tuberosum, Comamonas testosteroni, Delftia acidovorans, Equus sp.]
Substrates and products: (2S,3S)-tartrate + NAD+ <=> ? + NADH [Comamonas testosteroni]; (S)-2-hydroxyglutarate + NAD+ <=> 2-oxoglutarate + NADH + H+ (oxidized at an extremely slow rate, less than 0.001% of the rate of L-malate oxidation) [Comamonas testosteroni]; (S)-malate + 3-acetylnicotinamide-NAD+ <=> oxaloacetate + 3-acetylnicotinamide-NADH + H+ [Comamonas testosteroni]; (S)-malate + deamino-NAD+ <=> oxaloacetate + deamino-NADH + H+ [Comamonas testosteroni]; (S)-malate + NAD+ <=> oxaloacetate + NADH + H+ [Bacillus subtilis, Escherichia coli, Sus scrofa, Bos taurus, Triticum aestivum, Geobacillus stearothermophilus, Solanum tuberosum, Comamonas testosteroni, Delftia acidovorans, Equus sp.]; (S)-malate + thionicotinamide-NAD+ <=> oxaloacetate + thionicotinamide-NADH + H+ [Comamonas testosteroni]; alpha-keto-malonate + NADH -> ? + NAD+ [Sus scrofa]; alpha-keto-malonate + NADH => ? + NAD+ [Comamonas testosteroni]; hydroxymalonate + NAD+ -> ? + NADH [Comamonas testosteroni]; meso-tartrate + NAD+ <=> ? + NADH [Comamonas testosteroni]; D-malate, (+)-tartrate, succinate and L-aspartate are not oxidized [Comamonas testosteroni]; oxaloacetate + NADH <=> L-malate + NAD+ [Bacillus subtilis, Escherichia coli, Sus scrofa, Bos taurus, Triticum aestivum, Geobacillus stearothermophilus, Solanum tuberosum, Comamonas testosteroni, Delftia acidovorans, Equus sp.]; oxaloglycolate + NAD+ <=> ? + NADH [Comamonas testosteroni]
Activators (+): L-malate [Sus scrofa, Comamonas testosteroni]
Inhibitors (-): oxaloacetate [Comamonas testosteroni, Sus scrofa]
KM: 0.038 mM for NADH [Comamonas testosteroni]; 0.057 mM for oxaloacetate [Comamonas testosteroni]; 0.069 mM for L-malate (0.03-0.1 mM substrate) [Comamonas testosteroni]; 0.089 mM for 3-acetylnicotinamide-NAD+ [Comamonas testosteroni]; 0.109 mM for NAD+ [Comamonas testosteroni]; 0.23 mM for thionicotinamide-NAD+ [Comamonas testosteroni]; 0.263 mM for L-malate (0.2-10 mM substrate) [Comamonas testosteroni]; 0.264 mM for deamino-NAD+ [Comamonas testosteroni]
Specific activity: 2.762 µmol/min/mg [Comamonas testosteroni]
Localisation: mitochondrion [Sus scrofa, Bos taurus, Equus sp.]
Source tissue: germ [Triticum aestivum]; heart [Sus scrofa, Bos taurus, Equus sp.]; tuber [Solanum tuberosum]
Subunits: dimer [Sus scrofa, Bos taurus]; dimer (2 * 36000, SDS-PAGE) [Comamonas testosteroni]; tetramer [Escherichia coli, Geobacillus stearothermophilus]; tetramer (4 * 33500, SDS-PAGE) [Bacillus subtilis]
Molecular weight: 33500 Da (4 * 33500, SDS-PAGE) [Bacillus subtilis]; 36000 Da (2 * 36000, SDS-PAGE) [Comamonas testosteroni]; 43000 Da (sedimentation equilibrium centrifugation) [Delftia acidovorans]; 60000-67000 Da (sedimentation equilibrium centrifugation) [Escherichia coli]; 70000 Da (gel filtration, analytical Sephadex) [Comamonas testosteroni]; 74200 Da (sedimentation equilibrium centrifugation) [Comamonas testosteroni]; 75000 Da (Svedberg equation) [Comamonas testosteroni]; 117000-148000 Da (sedimentation equilibrium centrifugation) [Bacillus subtilis]
pH optimum: 8.8 (oxaloacetate reduction) [Comamonas testosteroni]; 10.4 (malate oxidation) [Comamonas testosteroni]

Fernandes, R.; Jones, M.; King, H.K. Purification and properties of malate-NAD+ dehydrogenase of Moraxella lwoffi (N.C.I.B.8250) (1976), Biochem. Soc. Trans., 4, 1080.
Organisms: Acinetobacter lwoffii, Komagataeibacter xylinus, Micrococcus luteus
Natural substrates and products: malate + NAD+ <=> oxaloacetate + NADH + H+ [Micrococcus luteus, Komagataeibacter xylinus, Acinetobacter lwoffii]
Substrates and products: (2S,3S)-tartrate + NAD+ <=> ? + NADH [Acinetobacter lwoffii]; (S)-malate + NAD+ <=> oxaloacetate + NADH + H+ [Micrococcus luteus, Komagataeibacter xylinus, Acinetobacter lwoffii]; hydroxymalonate + NAD+ <=> ? + NADH (tartronic acid) [Acinetobacter lwoffii]; meso-tartrate + NAD+ <=> ? + NADH [Acinetobacter lwoffii]; oxaloacetate + NADH <=> L-malate + NAD+ [Micrococcus luteus, Komagataeibacter xylinus, Acinetobacter lwoffii]
Inhibitors (-): AgNO3 [Acinetobacter lwoffii]; Ca2+ [Acinetobacter lwoffii]; Co2+ [Acinetobacter lwoffii]; Mg2+ [Acinetobacter lwoffii]; NADH (substrate inhibition) [Acinetobacter lwoffii]; oxaloacetate (substrate inhibition) [Acinetobacter lwoffii]
KM: 0.0135 mM for NADH [Acinetobacter lwoffii]; 0.0387 mM for oxaloacetate [Acinetobacter lwoffii]; 0.174 mM for L-malate [Acinetobacter lwoffii]; 0.435 mM for NAD+ [Acinetobacter lwoffii]
Molecular weight: 60300 Da (ultracentrifugation) [Acinetobacter lwoffii]; 61000 Da (gel filtration) [Acinetobacter lwoffii]

Teague, W.M.; Henney, H.R. Physical properties and chemical compositions of cytoplasmic and mitochondrial malate dehydrogenase from Physarum polycephalum (1976), Biochim. Biophys. Acta, 434, 118-125.
Organisms: Bos taurus, Physarum polycephalum, Gallus sp., Penaeus aztecus, Salmo sp., Sus scrofa
Protein: chicken [Gallus sp.]; brown shrimp [Penaeus aztecus]; salmonid fish [Salmo sp.]; pig [Sus scrofa]
Natural substrates and products: malate + NAD+ <=> oxaloacetate + NADH + H+ [Sus scrofa, Bos taurus, Physarum polycephalum, Gallus sp., Salmo sp., Penaeus aztecus]
Substrates and products: (S)-malate + NAD+ <=> oxaloacetate + NADH + H+ [Sus scrofa, Bos taurus, Physarum polycephalum, Gallus sp., Salmo sp., Penaeus aztecus]; oxaloacetate + NADH <=> L-malate + NAD+ [Sus scrofa, Bos taurus, Physarum polycephalum, Gallus sp., Salmo sp., Penaeus aztecus]
Specific activity: 810 µmol/min/mg (cytoplasmic isoenzyme) [Physarum polycephalum]; 1020 µmol/min/mg (mitochondrial isoenzyme) [Physarum polycephalum]
Localisation: mitochondrion [Sus scrofa, Bos taurus, Physarum polycephalum, Gallus sp.]
Source tissue: heart [Sus scrofa, Bos taurus, Gallus sp., Salmo sp.]; kidney [Bos taurus]
Subunits: dimer [Sus scrofa, Bos taurus]; dimer (2 * 35600, cytoplasmic form, SDS-PAGE) [Physarum polycephalum]; dimer (2 * 37000, mitochondrial form, SDS-PAGE) [Physarum polycephalum]
Molecular weight: 35600 Da (2 * 35600, cytoplasmic form, SDS-PAGE) [Physarum polycephalum]; 37000 Da (2 * 37000, mitochondrial form, SDS-PAGE) [Physarum polycephalum]; 69500 Da (both isoenzymes, sedimentation equilibrium) [Physarum polycephalum]

Mevarech, M.; Eisenberg, H.; Neumann, E. Malate dehydrogenase isolated from extremely halophilic bacteria of the dead sea. 1. Purification and molecular characterization (1977), Biochemistry, 16, 3781-3785.
Organisms: Bacillus subtilis, Bos taurus, Comamonas testosteroni, Escherichia coli, Halobacterium salinarum, Thermus aquaticus, Sus scrofa
Protein: pig [Sus scrofa]
Natural substrates and products: malate + NAD+ <=> oxaloacetate + NADH + H+ [Thermus aquaticus, Bacillus subtilis, Escherichia coli, Sus scrofa, Bos taurus, Halobacterium salinarum, Comamonas testosteroni]
Substrates and products: (S)-malate + NAD+ <=> oxaloacetate + NADH + H+ [Thermus aquaticus, Bacillus subtilis, Escherichia coli, Sus scrofa, Bos taurus, Halobacterium salinarum, Comamonas testosteroni]; oxaloacetate + NADH <=> L-malate + NAD+ [Thermus aquaticus, Bacillus subtilis, Escherichia coli, Sus scrofa, Bos taurus, Halobacterium salinarum, Comamonas testosteroni]
Specific activity: 104 µmol/min/mg [Halobacterium salinarum]
Source tissue: heart [Sus scrofa, Bos taurus]
Subunits: dimer [Thermus aquaticus, Sus scrofa, Bos taurus, Comamonas testosteroni]; dimer (2 * 39000, SDS-PAGE) [Halobacterium salinarum]
Molecular weight: 39000 Da (2 * 39000, SDS-PAGE) [Halobacterium salinarum]; 84000 Da (gel filtration) [Halobacterium salinarum]

Mevarech, M.; Neumann, E. Malate dehydrogenase isolated from extremely halophilic bacteria of the dead sea. 2. Effect of salt on the catalytic activity and structure (1977), Biochemistry, 16, 3786-3793.
Organisms: Halobacterium salinarum
Natural substrates and products: malate + NAD+ <=> oxaloacetate + NADH + H+
Substrates and products: (S)-malate + NAD+ <=> oxaloacetate + NADH + H+; oxaloacetate + NADH <=> L-malate + NAD+
Subunits: dimer
Molecular weight: 84000 Da

Tyagi, A.K.; Siddiqui, F.A.; Venkitasubramanian, T.A. Studies on the purification and characterization of malate dehydrogenase from Mycobacterium phlei (1977), Biochim. Biophys. Acta, 485, 255-267.
Organisms: Bacillus subtilis, Escherichia coli, Mycobacterium kansasii, Mycobacterium scrofulaceum, Mycolicibacterium phlei, Neurospora crassa, no activity in Mycobacterium fortuitum, no activity in Mycobacterium smegmatis, no activity in Mycobacterium smegmatis 607, Bos taurus, Homo sapiens, Mycobacterium tuberculosis
Protein: bovine [Bos taurus]; human [Homo sapiens]; H37Rv, H37Ra, BCG [Mycobacterium tuberculosis]
Natural substrates and products: malate + NAD+ <=> oxaloacetate + NADH + H+ [Bacillus subtilis, Escherichia coli, Homo sapiens, Bos taurus, Neurospora crassa, Mycolicibacterium phlei, Mycobacterium tuberculosis, Mycobacterium scrofulaceum, Mycobacterium kansasii]
Substrates and products: (S)-malate + NAD+ <=> oxaloacetate + NADH + H+ [Bacillus subtilis, Escherichia coli, Homo sapiens, Bos taurus, Neurospora crassa, Mycolicibacterium phlei, Mycobacterium tuberculosis, Mycobacterium scrofulaceum, Mycobacterium kansasii]; oxaloacetate + NADH <=> L-malate + NAD+ [Bacillus subtilis, Escherichia coli, Homo sapiens, Bos taurus, Neurospora crassa, Mycolicibacterium phlei, Mycobacterium tuberculosis, Mycobacterium scrofulaceum, Mycobacterium kansasii]
Activators (+): 2-mercaptoethanol [Mycolicibacterium phlei]; cysteine [Mycolicibacterium phlei]; glutathione [Mycolicibacterium phlei]
Inhibitors (-): Ca2+ [Bacillus subtilis]; Co2+ [Mycolicibacterium phlei]; Cu2+ [Mycolicibacterium phlei]; Hg2+ [Mycolicibacterium phlei]; iodoacetate [Mycolicibacterium phlei]; Mg2+ [Bacillus subtilis, Mycolicibacterium phlei]; Mn2+ [Mycolicibacterium phlei]; Ni2+ [Mycolicibacterium phlei]; p-chloromercuribenzoate [Mycolicibacterium phlei]; Zn2+ [Bacillus subtilis, Mycolicibacterium phlei]
KM: 0.027 mM for NADH [Bacillus subtilis]; 0.0286 mM for NADH [Mycolicibacterium phlei]; 0.0443 mM for oxaloacetate [Mycolicibacterium phlei]; 0.061 mM for oxaloacetate [Bacillus subtilis]; 0.14 mM for NAD+ [Bacillus subtilis]; 0.459 mM for NAD+ [Mycolicibacterium phlei]; 0.833 mM for L-malate [Mycolicibacterium phlei]; 0.9 mM for L-malate [Bacillus subtilis]
Specific activity: 43.47 µmol/min/mg [Mycolicibacterium phlei]
Source tissue: erythrocyte [Homo sapiens]; heart [Bos taurus]
Subunits: tetramer [Bacillus subtilis, Escherichia coli]; tetramer (4 * 21550, SDS-PAGE) [Mycolicibacterium phlei]
Molecular weight: 21550 Da (4 * 21550, SDS-PAGE) [Mycolicibacterium phlei]; 86200 Da (SDS-PAGE) [Mycolicibacterium phlei]; 86860 Da (gel filtration) [Mycolicibacterium phlei]
pH optimum: 9 (maximum conversion of malate to oxalacetate) [Mycolicibacterium phlei]; 9.2-9.6 (reduction of oxalacetate to malate) [Mycolicibacterium phlei]; 9.5 [Mycolicibacterium phlei]
pH range: 4-10 [Mycolicibacterium phlei]
Thermal stability: 50 °C [Bacillus subtilis, Escherichia coli]; 50 °C (thermostable up to for 15 min) [Mycolicibacterium phlei]
Storage: 20°C, dilute enzyme preparation stable for at least 2 weeks [Mycolicibacterium phlei]; 25°C, loses not more than 20% activity within 2 weeks [Mycolicibacterium phlei]

Weininger, M.S.; Banaszak, L.J. Mitochondrial malate dehydrogenase. Crystallographic properties of the pig heart enzyme (1978), J. Mol. Biol., 119, 443-449.
Organisms: Sus scrofa
Protein: pig
Natural substrates and products: malate + NAD+ <=> oxaloacetate + NADH + H+
Substrates and products: (S)-malate + NAD+ <=> oxaloacetate + NADH + H+; oxaloacetate + NADH <=> L-malate + NAD+
Localisation: cytoplasm; mitochondrion
Source tissue: heart
Subunits: dimer
Molecular weight: 74000 Da
Purification: both isoenzymes, sMDHase and mMDHase

Bernstein, L.H.; Grisham, M.B.; Cole, K.D.; Everse, J. Substrate inhibition of the mitochondrial and cytoplasmic malate dehydrogenases (1978), J. Biol. Chem., 253, 8697-8701.
Organisms: Gallus sp., Sus scrofa
Natural substrates and products: malate + NAD+ <=> oxaloacetate + NADH + H+ [Sus scrofa, Gallus sp.]
Substrates and products: (S)-malate + NAD+ <=> oxaloacetate + NADH + H+ [Sus scrofa, Gallus sp.]; malate + NAD+ <=> oxaloacetate + NADH + H+ [Sus scrofa, Gallus sp.]; oxaloacetate + NADH <=> L-malate + NAD+ [Sus scrofa, Gallus sp.]
Inhibitors (-): L-malate [Gallus sp., Sus scrofa]; oxaloacetate [Sus scrofa]
Localisation: cytoplasm [Sus scrofa, Gallus sp.]; mitochondrion [Sus scrofa, Gallus sp.]
Source tissue: heart [Sus scrofa, Gallus sp.]
KM (mM): 0.03 oxaloacetate cytoplasmic isoenzyme [Sus scrofa]; 0.038 oxaloacetate [Gallus sp.]; 0.04 oxaloacetate [Sus scrofa]
Organism: chicken []; pig []

Mueggler, P.A.; Wolfe, R.G. Malate dehydrogenase. Kinetic studies of substrate activation of supernatant enzyme by L-malate (1978), Biochemistry, 17, 4615-4620.
Organisms: Sus scrofa
Protein: pig
Natural substrates and products: malate + NAD+ <=> oxaloacetate + NADH + H+
Substrates and products: (S)-malate + NAD+ <=> oxaloacetate + NADH + H+; oxaloacetate + NADH <=> L-malate + NAD+
Inhibitors (-): L-malate; NADH (product inhibition); oxaloacetate
KM: 0.036 mM for oxaloacetate; 0.14 mM for NAD+
kcat: 76.7 s-1 for L-malate
Specific activity: 110 µmol/min/mg
Localisation: mitochondrion
Source tissue: heart
Subunits: dimer

Sprott, G.D.; McKellar, R.C.; Shaw, K.M.; Giroux, J.; Martin, W.G. Properties of malate dehydrogenase isolated from Methanospirillum hungatii (1978), Can. J. Microbiol., 25, 192-200.
Organisms: Escherichia coli, Methanothermobacter thermautotrophicus, Methanospirillum hungatei, Saccharomyces cerevisiae, Sus scrofa
Protein: type strain JF1, strain GP1 [Methanospirillum hungatei]; yeast [Saccharomyces cerevisiae]; pig [Sus scrofa]
Natural substrates and products: malate + NAD+ <=> oxaloacetate + NADH + H+ [Escherichia coli, Sus scrofa, Saccharomyces cerevisiae, Methanothermobacter thermautotrophicus]
Substrates and products: (S)-malate + NAD+ <=> oxaloacetate + NADH + H+ [Escherichia coli, Sus scrofa, Saccharomyces cerevisiae, Methanothermobacter thermautotrophicus]; oxaloacetate + NADH <=> L-malate + NAD+ [Escherichia coli, Sus scrofa, Saccharomyces cerevisiae, Methanothermobacter thermautotrophicus]; oxaloacetate + NADH -> L-malate + NAD+ [Methanospirillum hungatei]
Inhibitors (-): 2',3'-Cyclic AMP [Methanospirillum hungatei]; acetyl-CoA [Methanospirillum hungatei]; ADP [Methanospirillum hungatei]; alpha-ketoglutarate (end-product inhibition) [Methanospirillum hungatei]; ATP [Methanospirillum hungatei]; L-malate [Methanospirillum hungatei, Sus scrofa]; NADH [Methanospirillum hungatei, Sus scrofa]
KM: 0.027 mM for oxaloacetate [Methanospirillum hungatei]; 0.081 mM for NADH [Methanospirillum hungatei]
Specific activity: 1.24 µmol/min/mg [Methanospirillum hungatei]
Source tissue: heart [Sus scrofa]
Molecular weight: 61700 Da (gel filtration) [Methanospirillum hungatei]
pH optimum: 8 [Methanospirillum hungatei]
pH stability: 6.5-9 (no activity remains below pH 5.5 and above pH 11) [Methanospirillum hungatei]
Storage: 4°C, storage in Tris-HCl, 0.01 M, pH 8, 0.2 M NaCl results in a 96% loss of activity within 48 h, loss of activity can be prevented completely for at least 4 weeks by storage in the same buffer, containing 1 M NaCl, under the latter conditions the enzyme is inactive, activity is completely restored upon dilution of the salt to 20 mM [Methanospirillum hungatei]

Iijima, S.; Saiki, T.; Beppu, T. Physicochemical and catalytic properties of thermostable malate dehydrogenase from an extreme thermophile Thermus flavus AT-62 (1980), Biochim. Biophys. Acta, 613, 1-9.
Organisms: Bacillus subtilis, Comamonas testosteroni, Escherichia coli, Geobacillus stearothermophilus, Sus scrofa, Thermus thermophilus, Thermus thermophilus AT-62
Protein: pig [Sus scrofa]; AT-62 [Thermus thermophilus, Thermus thermophilus AT-62]
Natural substrates and products: malate + NAD+ <=> oxaloacetate + NADH + H+ [Bacillus subtilis, Thermus thermophilus, Escherichia coli, Sus scrofa, Geobacillus stearothermophilus, Comamonas testosteroni, Thermus thermophilus AT-62]
Substrates and products: (S)-malate + NAD+ <=> oxaloacetate + NADH + H+ [Bacillus subtilis, Thermus thermophilus, Escherichia coli, Sus scrofa, Geobacillus stearothermophilus, Comamonas testosteroni, Thermus thermophilus AT-62]; oxaloacetate + NADH <=> L-malate + NAD+ [Bacillus subtilis, Thermus thermophilus, Escherichia coli, Sus scrofa, Geobacillus stearothermophilus, Comamonas testosteroni, Thermus thermophilus AT-62]
Inhibitors (-): diethyldicarbonate [Thermus thermophilus]; oxaloacetate [Comamonas testosteroni, Sus scrofa]; oxaloacetate (substrate inhibition) [Thermus thermophilus]
KM: 0.006 mM for oxaloacetate (30°C) [Thermus thermophilus]; 0.0098 mM for NADH (30°C) [Thermus thermophilus]; 0.019 mM for L-malate (30°C) [Thermus thermophilus]; 0.02 mM for oxaloacetate (60°C) [Thermus thermophilus]; 0.026 mM for NAD+ (30°C) [Thermus thermophilus]; 0.03 mM for NADH (60°C) [Thermus thermophilus]; 0.095 mM for L-malate (60°C) [Thermus thermophilus]; 0.14 mM for NAD+ (60°C) [Thermus thermophilus]
Localisation: mitochondrion [Thermus thermophilus, Sus scrofa]
Source tissue: heart [Sus scrofa]
Subunits: dimer [Sus scrofa, Comamonas testosteroni]; dimer (2 * 35000, SDS-PAGE) [Thermus thermophilus]
Molecular weight: 35000 Da (2 * 35000, SDS-PAGE) [Thermus thermophilus]; 60000 Da [Escherichia coli, Sus scrofa]; 60000 Da (gel filtration) [Thermus thermophilus]; 67000 Da [Sus scrofa]; 67000 Da (sedimentation equilibrium centrifugation) [Thermus thermophilus]
pH optimum: 7.2 (oxaloacetate reduction, 60°C) [Thermus thermophilus]; 9.5 (30°C) [Thermus thermophilus]
Thermal stability: 90 °C (remarkably heat stable without losing activity after incubation for 60 min, 50% activity lost after 30 min at 96°C) [Thermus thermophilus]
Stability: remarkably resistant to urea and SDS [Thermus thermophilus]